Pyrimethamine and sulfadoxine
KEGG drug D02448
Also called: Fansidar (TN)

Properties
  Formula: C12H14N4O4S. C12H13ClN4
  Exact mass: 558.1564
  Mol weight: 559.04
  Component: Pyrimethamine, Sulfadoxine

Efficacy
  Antimalarial

Classification
  Anatomical Therapeutic Chemical (ATC) classification > P ANTIPARASITIC PRODUCTS, INSECTICIDES AND REPELLENTS > P01 ANTIPROTOZOALS > P01B ANTIMALARIALS > P01BD Diaminopyrimidines > P01BD51 Pyrimethamine, combinations
  Antimicrobials > Antiparasitics > Antmalarials > Diaminopyrimidine

Comment
  ATC code: P01BD51

Cross-references
  CAS: 37338-39-9
  PubChem: 17396656
  LigandBox: D02448
  NIKKAJI: J381.521H
